Causal activity model. Organism: Danio rerio.

1. activity of banp [mutant phenotype: PMID 35942692]
   is causally upstream of or within step 2 (regulation of cell cycle process) [mutant phenotype: PMID 35942692]

2. regulation of cell cycle process
   occurs in: nucleus [PMID 35942692]

Gene products: banp

Model: Regulation of cell cycle progression enabled by banp Drer